Histidine degradation in an organism that the file does not name
Subsystem of OptFlux repository model iMA871, a genome-scale metabolic model of an organism that the file does not name. It holds 2 reactions.

- L-Histidine_C6H9N3O2 => Histamine_C5H9N3 + CO2_CO2 in the cytoplasm. histidine decarboxylase (EC 4.1.1.22), no gene assigned.
- Histamine_C5H9N3 + Acetyl-CoA_C23H38N7O17P3S <=> N-acetylhistamine_C7H11N3O + Coenzyme A_C21H36N7O16P3S in the cytoplasm. histamine N-acetyltransferase, no gene assigned.